Organism: Homo sapiens

Regulation collected from pathway and interaction resources:
1. ANXA1 (Annexin A1) acts on [this complex] [CellChatDB; PMID 22610094]

Intercellular roles and location: adhesion, cell adhesion, cell surface, extracellular, plasma membrane, plasma membrane transmembrane, receptor, transmembrane

Target: FPR2+FPR3
Identifier: complex of P25089_P25090